Pathway figure: Hydrogenolysis of 5-Hydroxymethylfurfural into 2,5-Dimethylfuran and Its Proposed Reaction Pathways for the Hydrogenolysis of HMF to DMF
Paper: Catalytic Applications
of BTC-Based Metal–Organic
Frameworks: Synthesis, Properties, and Mechanistic Insights. Nanthini Rajendran, et al. ACS Omega. 2025 Sep 20;10(38). PMC12489738, F26
